Pathway figure: Hedysarum multijugum Maxim treats ulcerative colitis through the PI3K-AKT and TNF signaling pathway according to network pharmacology and molecular docking
Paper: Hedysarum multijugum Maxim treats ulcerative colitis through the PI3K-AKT and TNF signaling pathway according to network pharmacology and molecular docking. Zihao Zhang, et al. Ann Transl Med. 2022 Oct;10(20):1132. PMC9652569, F1
Possible Homo sapiens genes, matched automatically to the figure's text: JUN, TNF, RELA, FOS, NFKBIA, MAK
Possible Mus musculus genes, matched automatically to the figure's text: Jun, Tnf, mic, Rela, Fos, Nfkbia, Mapk14, Mak

Caption: Flowchart of investigating the mechanism of HMM in UC treatment. GO, Gene Ontology; KEGG, Kyoto Encyclopedia of Genes and Genomes; HMM, Hedysarum multijugum Maxim; UC, ulcerative colitis.
